γ-butyrobetaine degradation II

Source: MetaCyc pathway diagram

Processes:
1. 2-oxoglutarate + γ-butyrobetaine + O2 => succinate + CO2 + L-carnitine
   catalysed by: γ-butyrobetaine dioxygenase; γ-butyrobetaine hydroxylase (needs or is activated by Fe2+, L-ascorbate) (inhibited by EDTA, p-chloromercuribenzoate, mildronate)
2. NAD+ + L-carnitine <=> NADH + H+ + 3-dehydrocarnitine
   catalysed by: L-carnitine dehydrogenase (needs or is activated by NAD+) (inhibited by Mn2+, Li+, Hg2+, Ni2+, Ag+, Ca2+, p-chloromercuribenzoate, Zn2+, Co2+, Cu2+); L-carnitine dehydrogenase; L-carnitine dehydrogenase (needs or is activated by L-carnitine) (inhibited by trimethylamine, Hg2+, Cu2+, CTAB, Pb2+, Zn2+, D-carnitine)
3. H+ + 3-dehydrocarnitine => trimethylaminoacetone + CO2
4. H2O + 2 NAD+ + trimethylaminoacetone + O2 => glycine betaine + 2 NADH + CO2 + 3 H+

Identifier: PWY-3621
